Target: hsa-miR-193b-5p
Organism: Homo sapiens
Identifier: MIMAT0004767

Regulation collected from pathway and interaction resources:
- CEBPD (CCAAT/enhancer-binding protein delta) induces transcription of hsa-miR-193b-5p [TransmiR; PMID 27918099]
- CFTR (Cystic fibrosis transmembrane conductance regulator) induces transcription of hsa-miR-193b-5p [TransmiR; PMID 22797075]
- NFE2L2 (Nuclear factor erythroid 2-related factor 2) regulates transcription of hsa-miR-193b-5p [TransmiR; PMID 22581777]
- RELA (Transcription factor p65) induces transcription of hsa-miR-193b-5p [TransmiR; PMID 25200074]
- TP53 (Cellular tumor antigen p53) induces transcription of hsa-miR-193b-5p [TransmiR; PMID 24149576]